MNXR176233: (2Z,6E)-farnesyl-diphosphate:isopentenyl-diphosphate cistransferase (adding 9-11 isopentenyl units)

Reaction: diphosphate + a mono-trans, poly-cis-polyisoprenyl diphosphate = isopentenyl diphosphate + (2Z,6E)-farnesyl diphosphate
Not balanced or not checked.
EC numbers: 2.5.1.88 (trans,polycis-polyprenyl diphosphate synthase [(2Z,6E)-farnesyl diphosphate specific])

The same reaction in each source database:
- ModelSEED rxn22273 ((2Z,6E)-farnesyl-diphosphate:isopentenyl-diphosphate cistransferase (adding 9-11 isopentenyl units); RXN-11962.c; trans,polycis-polyprenyl diphosphate synthase [(2Z,6E)-farnesyl diphosphate specific]): Isopentenyldiphosphate + (2Z,6E)-Farnesyl diphosphate = PPi + Mono-trans-poly-cis-polyprenyl-PP
